Pathway figure: The Hedgehog Signal Transduction Network
Paper: The Hedgehog Signal Transduction Network. David J. Robbins, et al. Sci Signal. ;5(246):re6-re6. PMC3705708, F4

Caption: In vertebrates, Hh binding to Ptc modulates one or more of the following signaling modules: non-canonical type I Hh signaling exclusively through Ptc; canonical Hh signaling through Ptc, Smo, and Glis (mediated in some instances by Gi proteins); and a noncanonical type II signaling through Smo and Gi proteins. The cellular responses to each signaling module are illustrated at the bottom. The red crosses indicate inhibition of the pathway in the presence of Hh proteins.
